Reaction: (alpha-D-Mannosyl)4-beta-D-mannosyl-diacetylchitobiosyldiphosphodolichol, human liver homolog [side 1] = (alpha-D-Mannosyl)4-beta-D-mannosyl-diacetylchitobiosyldiphosphodolichol, human liver homolog [side 2]
Mass and charge balanced. Transport between compartments.

The same reaction in each source database:
- BiGG: (alpha-D-Mannosyl)4-beta-D-mannosyl-diacetylchitobiosyldiphosphodolichol, human liver homolog [endoplasmic reticulum] = (alpha-D-Mannosyl)4-beta-D-mannosyl-diacetylchitobiosyldiphosphodolichol, human liver homolog [cytosol]

Names: M4mpdol flippase

Source identifiers: BiGG M4MPDOL_Lter
MetaNetX MNXR101320
